Optn (MGI:MGI:1918898)
Organism: Mus musculus
Type: Gene Ontology causal activity model

Annotated activities:
- Optn has K63-linked polyubiquitin modification-dependent protein binding [direct assay: PMID 17702576]
- Optn acts causally upstream of or within intracellular protein localization [mutant phenotype: PMID 15607428]
- Optn acts causally upstream of or within negative regulation of canonical NF-kappaB signal transduction [mutant phenotype: PMID 17702576]
- Optn has protein binding; input Tnfrsf1a [physical interaction: PMID 17702576]
- Optn has protein binding; input Ripk1 [physical interaction: PMID 17702576]
- Optn has protein binding; input Pkd2 [physical interaction: PMID 15607428]
Other statements:
- Optn (located in perinuclear region of cytoplasm) [direct assay: PMID 15607428]